Organism: Bacillus subtilis 168
Source: SubtiWiki

Genes in order:
1. yfjA (BSU_08170): putative chaperone support the YfjB-YfjC toxin
2. yfjB (BSU_08160): part of the YfjB-YfjC toxin
3. yfjC (BSU_08150): chaperone component of the the YfjB-YfjC toxin 37122534
4. yfjD (BSU_08140): antitoxin
5. yfjE (BSU_08130): unknown
6. yfjF (BSU_08120): unknown

Transcription activation: degU

Operon: yfjA to yfjF operon
